Fbxo6: innate immunity interactions
Curated in InnateDB. Organism: Mus musculus.

CUL1 interacts with Fbxo6 (physical association). affinity chromatography technology, fibroblast, embryonic fibroblast cell line, PMID 11337588